Pathway figure: Current landscape for T-cell targeting in autoimmunity and transplantation
Paper: Current landscape for T-cell targeting in autoimmunity and transplantation. Daniel R Getts, et al. Immunotherapy. ;3(7):853-870. PMC3666312, Figure 1
Possible Homo sapiens genes, matched automatically to the figure's text: APC, CD28, MTOR, CD52

Caption: Signal 1 results from MHC–antigen recognition through the T-cell receptor–CD3 complex, a process blocked by anti-CD3 mAbs and indirectly by rituximab. Signal 2 results in costimulation, a process that can be blocked by belatacept. Costimulation activates downstream signaling pathways, resulting in calcineurin activation, a stage that can be inhibited by tacrolimus and cyclosporine A. Activated calcineurin dephosphorylates NF-AT, allowing IL-2 transcription to initiate signal 3. IL-2 receptor stimulation, a step that can be blocked by basiliximab, activates the mTOR signaling cascade, which can be inhibited by sirolimus. This pathway induces the T cell to enter the cell cycle and proliferate, which in turn can be blocked by methotrexate, mycophenolate and azathioprine. rATG exerts polyclonal effects while alemtuzumab binds to CD52, both resulting in immunodepletion. mAb: Monoclonal antibody; NF-AT: Nuclear factor of activated T cell; rATG: Rabbit antithymocyte globulin.
